iCHOv1: NUCLEOTIDE SALVAGE PATHWAY
Organism: Cricetulus griseus
3 reactions and 2 genes.

1. Adenine phosphoribosyltransferase (ADPT), EC 2.4.2.8, 2.4.2.7
   Adenine + 5-Phospho-alpha-D-ribose 1-diphosphate => AMP + Diphosphate  (cytosol)
   Genes: Aprt

2. Guanine phosphoribosyltransferase (GUAPRT), EC 2.4.2.8, 2.4.2.7, 2.4.2.22
   Guanine + 5-Phospho-alpha-D-ribose 1-diphosphate => GMP + Diphosphate  (cytosol)
   Genes: Hprt1

3. Hypoxanthine phosphoribosyltransferase (Hypoxanthine) (HXPRT), EC 2.4.2.8
   Hypoxanthine + 5-Phospho-alpha-D-ribose 1-diphosphate => IMP + Diphosphate  (cytosol)
   Genes: Hprt1